3-oxo-(5Z)-dodecenoyl-[ACP] (cpd42622) in ModelSEED biochemistry

Formed in:
- H+ + Malonyl-acyl-carrierprotein- + (3Z)-decenoyl-[ACP] <=> CO2 + ACP + 3-oxo-(5Z)-dodecenoyl-[ACP] (rxn53792)
Consumed in:
- NADPH + H+ + 3-oxo-(5Z)-dodecenoyl-[ACP] <=> NADP + (3R)-hydroxy-(5Z)-dodecenoyl-[ACP] (rxn53793)